Candidate Homo sapiens genes, from OCR of the figure and alias matching: ATP8A2, UBE2I, WDTC1, SENP1, SENP2, SENP3, SENP5, SENP6, SENP7, SENP8, ERVK-8, ERVK-10, ERVK-9, ERVK-21, ERVK-18, ERVK-25, ERVK-24, ERVK-19

Caption: The SUMO conjugation pathway. SUMO is expressed as a precursor protein and processed by a SUMO protease (SENP). Mature SUMO is activated in an ATP-dependent manner by the SUMO activating enzyme (E1) and is transferred through a transesterification process to the unique SUMO conjugating enzyme (E2) Ubc9. SUMO is next conjugated to the target lysine of a substrate (consensus sequence ΨKXE/D). Conjugation, in some instances, is facilitated by a SUMO E3 ligase. The sumoylation pathway is reversible as specific proteases can remove and recycle SUMO from modified substrates.
Paper: SUMOylation: Novel Neuroprotective Approach for Alzheimer’s Disease?. Juliana B Hoppe, et al. Aging Dis. 2015 Oct;6(5):322-330. PMC4567215, F1
Pathway figure: The SUMO conjugation pathway
